# References for The Odorant Binding Protein (OBP) Family (TC 9.B.432)

Chen, C., H. Zhu, S.Y. Li, Y.Y. Han, L. Chen, B.Q. Fan, Y.F. Zhang, Y. Wang, and D.J. Hao. (2021). Insights into chemosensory genes of Pagiophloeus tsushimanus adults using transcriptome and qRT-PCR analysis. Comp Biochem Physiol Part D Genomics Proteomics 37: 100785.
Rihani, K., J.F. Ferveur, and L. Briand. (2021). The 40-Year Mystery of Insect Odorant-Binding Proteins. Biomolecules 11:.